Possible Homo sapiens genes, matched automatically to the figure's text: HSD17B12, TRIM2, MAPK3, STAT3, MAPK1, BAD

Caption: Ingenuity pathway analysis of genes up regulated in ER+ cell in response to AA shows that the ERK/MEK pathway was significantly associated with ER+. Cells were treated with AA at 6 and 24 hrs. RNA was isolated and hybridized on the cDNA microarray slides as detailed in materials and methods. Images were analyzed using GenePix 6.0 and data were analyzed using GeneSpring 10.1
Paper: Estrogen receptor-dependent genomic expression profiles in breast cancer cells in response to fatty acids. Faizeh Alquobaili, et al. J Carcinog. 2009;8:17. PMC2844056, Figure 5
Pathway figure: Ingenuity pathway analysis of genes up regulated in ER+ cell in response to AA shows that the ERK/MEK pathway was significantly associated with ER+
